Curated chemical-gene interactions, Comparative Toxicogenomics Database
Organism: Homo sapiens

The compound results in increased secretion of protein:
- CXCL8 (PMID 29408666)

Compound: roquefortine (MeSH C012536)
